Reaction: 2 CPD-20917 (MNXM1091407) + NADP(+) (MNXM5) + 2 hydrogen cyanide (MNXM727657) = 2 RH (MNXM730255) + NADPH (MNXM738702) + 2 Dicopac (MNXM741521)
Not balanced or not checked.
Compounds:
- CPD-20917 (MNXM1091407; seedM:cpd36523), C62H87CoN13O14P*, charge -1, SMILES [*].CC1=C(C)C=C2C(=C1)N=CN2[C@H]1O[C@H](CO)[C@@H](OP(=O)([O-])O[C@H](C)CNC(=O)CC[C@@]2(C)C3=C(C)C4=[N+]5C(=CC6=C(CCC(N)=O)[C@](C)(CC(N)=O)C7=C(C)C8=[N+]9[C@@](C)([C@@H]([C@@H]2CC(N)=O)N3[Co-2]59N67)[C@@](C)(CC(N)=O)[C@@H]8CCC(N)=O)C(C)(C)[C@@H]4CCC(N)=O)[C@H]1O
- NADP(+) (MNXM5; chebi:58349), C21H25N7O17P3, charge -3, SMILES NC(=O)C1=CC=C[N+]([C@@H]2O[C@H](COP(=O)([O-])OP(=O)([O-])OC[C@H]3O[C@@H](N4C=NC5=C4N=CN=C5N)[C@H](OP(=O)([O-])[O-])[C@@H]3O)[C@@H](O)[C@H]2O)=C1
- hydrogen cyanide (MNXM727657; chebi:18407), CHN, charge 0, SMILES [H]C#N
- RH (MNXM730255; seedM:cpd11855), *, charge 0, SMILES [*]
- NADPH (MNXM738702; chebi:57783), C21H26N7O17P3, charge -4, SMILES NC(=O)C1=CN([C@@H]2O[C@H](COP(=O)([O-])OP(=O)([O-])OC[C@H]3O[C@@H](N4C=NC5=C4N=CN=C5N)[C@H](OP(=O)([O-])[O-])[C@@H]3O)[C@@H](O)[C@H]2O)C=CC1
- Dicopac (MNXM741521; seedM:cpd01826), C63H86CoN14O14P, charge -2, SMILES CC1=C(C)C=C2C(=C1)N1C=[N+]2[Co-3]234(C#N)N5C6=CC7=C(CCC(N)=O)[C@](C)(CC(N)=O)C(=C(C)C8=[N+]2[C@@](C)([C@H]2[C@H](CC(N)=O)[C@@](C)(CCC(=O)NC[C@@H](C)OP(=O)([O-])O[C@H]9[C@@H](O)[C@@H]1O[C@@H]9CO)C(=C(C)C5=C(CCC(N)=O)C6(C)C)N23)[C@@](C)(CC(N)=O)[C@@H]8CCC(N)=O)N74

The same reaction in each source database:
- ModelSEED: NADP + 2 HCN + 2 CPD-20917 = NADPH + H+ + 2 Dicopac + 2 RH

Names: cyanocobalamin reductase
EC numbers: 1.16.1.6 (cyanocobalamin reductase)
Source identifiers: ModelSEED rxn44045
MetaNetX MNXR185502
